MAP4K4 (mitogen-activated protein kinase kinase kinase kinase 4)
Homo sapiens, iPTMnet

Substrates (phosphorylation sites) (1):
- SMAD1 (SMAD family member 1): T322 (UniProt); PMID 21690388
